SynGO synapse annotation of Itgb1
Organism: Mus musculus
Type: Gene Ontology causal activity model
Rationale: Impairment of LTP but not basal transmission in the hippocampus of ITGB1/Emx1-cre mice.. Experimental description: Materials and Methods Mouse strains. The β1 integrin null and conditional alleles were generated as described previously.

Annotated activities:
1. activity of Itgb1 [PMID 17065460]
   part of: modulation of chemical synaptic transmission (occurs in Schaffer collateral - CA1 synapse) [PMID 17065460]

Gene products: Itgb1